2-(1,3-dimethyl-2,6-dioxo-1,2,3,6-tetrahydro-7H-purin-7-yl)-N-(4-isopropylphenyl)acetamide
Homo sapiens, Comparative Toxicogenomics Database, MeSH C552888

2-(1,3-dimethyl-2,6-dioxo-1,2,3,6-tetrahydro-7H-purin-7-yl)-N-(4-isopropylphenyl)acetamide results in decreased activity of protein:
- TRPA1 (PMID 29658714)

Interactions in context:
- 2-(1,3-dimethyl-2,6-dioxo-1,2,3,6-tetrahydro-7H-purin-7-yl)-N-(4-isopropylphenyl)acetamide inhibits the reaction [2,4-di-tert-butylphenol results in increased expression of CXCL8 mRNA] (PMID 30945539)
- 2-(1,3-dimethyl-2,6-dioxo-1,2,3,6-tetrahydro-7H-purin-7-yl)-N-(4-isopropylphenyl)acetamide inhibits the reaction [Particulate Matter results in increased expression of and results in increased secretion of CXCL8 protein] (PMID 29227181)
- 2-(1,3-dimethyl-2,6-dioxo-1,2,3,6-tetrahydro-7H-purin-7-yl)-N-(4-isopropylphenyl)acetamide inhibits the reaction [allyl isothiocyanate results in increased activity of TRPA1 protein] (PMID 30636360)
- 2-(1,3-dimethyl-2,6-dioxo-1,2,3,6-tetrahydro-7H-purin-7-yl)-N-(4-isopropylphenyl)acetamide inhibits the reaction [cinnamaldehyde results in increased activity of TRPA1 protein] (PMID 20720158)
- 2-(1,3-dimethyl-2,6-dioxo-1,2,3,6-tetrahydro-7H-purin-7-yl)-N-(4-isopropylphenyl)acetamide inhibits the reaction [Dibutyl Phthalate results in increased activity of TRPA1 protein] (PMID 22935519)
- 2-(1,3-dimethyl-2,6-dioxo-1,2,3,6-tetrahydro-7H-purin-7-yl)-N-(4-isopropylphenyl)acetamide inhibits the reaction [N-acetyl-4-benzoquinoneimine results in increased activity of TRPA1 protein] (PMID 20720158)
- 2-(1,3-dimethyl-2,6-dioxo-1,2,3,6-tetrahydro-7H-purin-7-yl)-N-(4-isopropylphenyl)acetamide inhibits the reaction [picrocrocin results in increased activity of TRPA1 protein] (PMID 30636360)
- 2-(1,3-dimethyl-2,6-dioxo-1,2,3,6-tetrahydro-7H-purin-7-yl)-N-(4-isopropylphenyl)acetamide inhibits the reaction [safranal results in increased activity of TRPA1 protein] (PMID 30636360)

Effects on cell and tissue processes:
- 2-(1,3-dimethyl-2,6-dioxo-1,2,3,6-tetrahydro-7H-purin-7-yl)-N-(4-isopropylphenyl)acetamide inhibits the reaction [allyl isothiocyanate results in increased positive regulation of release of sequestered calcium ion into cytosol], in HEK293 Cells (PMID 30636360)
- 2-(1,3-dimethyl-2,6-dioxo-1,2,3,6-tetrahydro-7H-purin-7-yl)-N-(4-isopropylphenyl)acetamide inhibits the reaction [allyl isothiocyanate results in increased positive regulation of release of sequestered calcium ion into cytosol], in Lung, Fibroblasts (PMID 30636360)
- 2-(1,3-dimethyl-2,6-dioxo-1,2,3,6-tetrahydro-7H-purin-7-yl)-N-(4-isopropylphenyl)acetamide inhibits the reaction [picrocrocin results in increased positive regulation of release of sequestered calcium ion into cytosol], in HEK293 Cells (PMID 30636360)
- 2-(1,3-dimethyl-2,6-dioxo-1,2,3,6-tetrahydro-7H-purin-7-yl)-N-(4-isopropylphenyl)acetamide inhibits the reaction [picrocrocin results in increased positive regulation of release of sequestered calcium ion into cytosol], in Lung, Fibroblasts (PMID 30636360)
- 2-(1,3-dimethyl-2,6-dioxo-1,2,3,6-tetrahydro-7H-purin-7-yl)-N-(4-isopropylphenyl)acetamide inhibits the reaction [safranal results in increased positive regulation of release of sequestered calcium ion into cytosol], in HEK293 Cells (PMID 30636360)
- 2-(1,3-dimethyl-2,6-dioxo-1,2,3,6-tetrahydro-7H-purin-7-yl)-N-(4-isopropylphenyl)acetamide inhibits the reaction [safranal results in increased positive regulation of release of sequestered calcium ion into cytosol], in Lung, Fibroblasts (PMID 30636360)
